Automatic matches of the figure's words to Mus musculus gene names (unchecked): Nlrp3, Pdc, fa, Cle

Caption: Metabolic reprogramming and macrophage polarization. Consistent with their diverse function and energy demands, macrophages adapt their metabolic programming in response to inflammation, injury, repair and fibrosis in CKD. Glycolysis is increased in activated macrophages with an increase in pyruvate production. In M1 macrophages (left side), most pyruvate is not converted to acetyl-CoA due to the blockage of the TCA cycle; rather, there is flux into the pentose phosphate pathway, generating NADPH, nucleotides and amino acids. Accumulation of citrate drives fatty acid synthesis; the accumulation of succinate leads to induction of HIF-1α, promoting expression of inflammatory and glycolytic genes; reverse electron transfer, along with increased NADPH, and HIF-1α, results in ROS overproduction, and activation of NLRP3 inflammasomes. In M2 macrophages (right side), pyruvate is converted into acetyl-CoA and enters the intact TCA cycle, leading to sustained ATP production via oxidative phosphorylation and up-regulation of genes associated with tissue repair; increased levels of fatty acids enter the TCA cycle leading to an increase in β-oxidation and energy production and a decrease in ROS production due to forward electron transfer. In M2 macrophages, arginase-1 drives the production of polyamines and ornithine in contrast to conversion into citrulline and NO in M1 macrophages. F6P, fructose-6-phosphate; G6P, glucose-6-phosphate; GLUT1, glucose transporter 1; NO, nitric oxide; PDC, pyruvate dehydrogenase complex; PPP, Pentose Phosphate Pathway; FAO, Fatty Acid Oxidation
Paper: Macrophage polarization in innate immune responses contributing to pathogenesis of chronic kidney disease. Hewang Lee, et al. BMC Nephrol. 2020;21:270. PMC7358194, F3
Pathway figure: Metabolic reprogramming and macrophage polarization
